Curated chemical-gene interactions, Comparative Toxicogenomics Database
Organism: Homo sapiens

The compound results in increased expression of mRNA:
- CYP3A4 (PMID 15075359)

The compound results in increased activity of protein:
- NR1I2 (PMID 15075359)

Compound: guggulu extract (MeSH C018562)
